hsd (ZFIN:ZDB-GENE-070117-2106)
Organism: Danio rerio
Type: Gene Ontology causal activity model

Annotated activities:
- ZDB-GENE-070117-2106 acts causally upstream of or within otolith formation [mutant phenotype: PMID 9007244]